Ortholog: tetraspanin-7
KEGG ortholog K06571
Symbol: TSPAN7, TM4SF2, MXS1, CD231

[Pathways]
* Transcriptional misregulation in cancer (map05202)

[Diseases]
* X-linked intellectual developmental disorder (H00480)

[Functional classification]
* KEGG Orthology (KO) > Brite Hierarchies > Protein families: signaling and cellular processes > Exosome
* KEGG Orthology (KO) > Brite Hierarchies > Protein families: signaling and cellular processes > CD molecules
* Exosome > Exosomal proteins > Exosomal proteins of haemopoietic cells  (B-cell, T-cell, DC-cell, reticulocyte, and mast cell)
* CD molecules > Proteins

[Genes in model organisms]
* Homo sapiens (human): TSPAN7
* Mus musculus (house mouse): Tspan7
* Rattus norvegicus (rat): 102551255, Tspan7
* Danio rerio (zebrafish): tspan6, tspan7

[References]
* Emi N et al. Isolation of a novel cDNA clone showing marked similarity to ME491/CD63 superfamily. Immunogenetics 37:193-8 (1993) PMID:8420826
* Yauch RL and Hemler ME. Specific interactions among transmembrane 4 superfamily (TM4SF) proteins and phosphoinositide 4-kinase. Biochem J 351 Pt 3:629-37 (2000) doi:10.1042/bj3510629
